Mubritinib (USAN/INN)
KEGG drug D04025

Properties
* Formula: C25H23F3N4O2
* Exact mass: 468.1773
* Mol weight: 468.47

Efficacy
* Antineoplastic, Receptor tyrosine kinase inhibitor

Targets
* ERBB2 (HER2, CD340)

Pathways of the targets
* ErbB signaling pathway (hsa04012)
* Pathways in cancer (hsa05200)

Interactions
* Drug interaction

Class
* Antineoplastic
* DG01918  Tyrosine kinase inhibitor
* DG01917  Receptor tyrosine kinase inhibitor

Classification
* Drug groups > Antineoplastic > DG01918  Tyrosine kinase inhibitor > DG01917  Receptor tyrosine kinase inhibitor
* Target-based classification of drugs > Protein kinases > Receptor tyrosine kinases (RTK) > EGFR family > ERBB2 (HER2, CD340)

Cross-references
* CAS: 366017-09-6
* PubChem: 17398009
* LigandBox: D04025
* J-GLOBAL: J2.023.279J
